Reaction: PMF [side 1] + acetone [side 1] = PMF [side 2] + acetone [side 2]
Mass and charge balanced. Transport between compartments.
Compounds:
- PMF (MNXM01; mnx:PMF), H, charge 1, SMILES [H+]
- acetone (MNXM398; chebi:15347), C3H6O, charge 0, SMILES CC(C)=O

The same reaction in each source database:
- BiGG: H+ [cytosol] + Acetone [cytosol] = H+ [extracellular] + Acetone [extracellular]
- BiGG: H+ [mitochondrion] + Acetone [mitochondrion] = H+ [cytosol] + Acetone [cytosol]
- VMH: h [extracellular] + acetone [extracellular] => h [cytosol] + acetone [cytosol]
- VMH: h [cytosol] + acetone [cytosol] => h [mitochondrion] + acetone [mitochondrion]

Names: Acetone transport via proton symport; Acetone mitochondrial transport via proton symport

Source identifiers: BiGG ACETONEt2, BiGG ACETONEt2m, VMH ACETONEt2, VMH ACETONEt2m
MetaNetX MNXR95230
